Total synthesis of taxs-4(5),11(12)-diene (5) and taxa-4(20),11(12)-diene (4)
The Early Stages of Taxol Biosynthesis: An Interim Report on the Synthesis and Identification of Early Pathway Metabolites. Jennifer Guerra-Bubb, et al. Nat Prod Rep. ;29(6):683-696. PMC3373433, F4
